MNXR199360: reaction in the MetaNetX namespace

Reaction: N-glycoloyl-alpha-neuraminic acid (MNXM1106132) = aldehydo-N-glycolylneuraminate (MNXM1559518) + H(+) (MNXM1)
Mass and charge balanced.
Compounds:
- N-glycoloyl-alpha-neuraminic acid (MNXM1106132; chebi:62269), C11H19NO10, charge 0, SMILES O=C(CO)N[C@H]1[C@H]([C@H](O)[C@H](O)CO)O[C@@](O)(C(=O)O)C[C@@H]1O
- aldehydo-N-glycolylneuraminate (MNXM1559518; metacycM:CPD-24744), C11H18NO10, charge -1, SMILES O=C(CO)N[C@@H]([C@@H](O)[C@H](O)[C@H](O)CO)[C@@H](O)CC(=O)C(=O)[O-]
- H(+) (MNXM1; mnx:PROTON), H, charge 1, SMILES [H+]

The same reaction in each source database:
- MetaCyc RXN-22514: N-glycolyl-alpha-neuraminate <=> aldehydo-N-glycolylneuraminate
